Curated chemical-gene interactions, Comparative Toxicogenomics Database (part 1 of 4)
Organism: Homo sapiens

The compound results in increased expression of mRNA:
- AKR1B1, AKR1B10, AKR1C1, AKR1C3, CAT, FECH, FTL, G6PD, GCLC, GCLM, GPX3, GSR, HMOX1, HSPA1B, MAFF, MAFG, MAFK, ME1, MGST1, NQO1, PGD, PTGR1, SOD1, SOD2, SOD3, SPSB1, SRXN1, TXN2, TXNRD1, TXNRD2, UGT1A6 (PMID 20566472)
- APAF1, BAD, BAX, BBC3, BCL2L11, BECN1, BNIP3, CACYBP, CALM2, CASP9, CDKN1A, CDKN1B, CDKN2B, FASLG, FOXO1, FOXO3, FOXO4, GADD45A, KRT1, MAP1LC3B, MST1, PMAIP1, PRDX1, PTEN, TNFSF10 (PMID 34182011)
- MT1B, MT1F, MT1G, MT1X, MT2A (PMID 19789329)
- ATF3, MT1M (PMID 32661532)

The compound results in decreased expression of mRNA:
- BCL2, BCL2L1, CALM1, CALM3, CCNA2, CCND1, CDK2, CDK4, CDK6, MYC (PMID 34182011)
- CAT, CD163, CD36 (PMID 32712770)
- MCM2, MCM5 (PMID 19789329)
- ACE2 (PMID 32808185)
- ALDH1A1 (PMID 34242567)

The compound results in increased expression of protein:
- BIRC5, CACYBP, CFL1, HBA1, KRT1, MIF, PRDX1, RPLP1 (PMID 34182011)
- CCR2, CLEC7A, ITGAM (PMID 32712770)
- BAX, CDKN1B (PMID 17079463)
- CTH (PMID 34242567)
- H2AX (PMID 34830855)
- HBG2 (PMID 19616568)

The compound results in decreased activity of protein:
- ALDH1A2, ALDH2 (PMID 22079344)
- CYP1A1, CYP1B1 (PMID 33814510)
- ABCB1 (PMID 10841824)
- ABCB11 (PMID 24014644)
- ABCC1 (PMID 14978246)
- ALDH1A1 (PMID 21035945)
- CYP2E1 (PMID 1664256)
- DBH (PMID 90468)
- HSD11B2 (PMID 22796344)
- TGFB1 (PMID 31652400)

The compound results in decreased expression of protein:
- COL1A1, SQSTM1 (PMID 34182011)
- ALDH1A1 (PMID 34242567)

The compound results in increased activity of protein:
- CASP3, CASP7 (PMID 17026967)

The compound results in decreased expression of:
- MMP2, MMP9 (PMID 18047805)

The compound metabolite results in decreased activity of protein:
- ABCB1 (PMID 16028354)

The compound results in decreased phosphorylation of protein:
- AKT1 (PMID 34182011)

The compound affects the localization of protein alternative form:
- ATXN3 (PMID 31378764)

The compound results in decreased secretion of protein:
- CCL2 (PMID 32712770)

The compound results in decreased cleavage of protein:
- GSDMD (PMID 33851234)

The compound results in increased degradation of protein:
- MGMT (PMID 24193513)

The compound results in increased cleavage of protein:
- PARP1 (PMID 17079463)

The compound affects the expression of mRNA:
- PPARG (PMID 32712770)

The compound results in increased secretion of protein:
- TNF (PMID 32712770)

The compound results in increased splicing of mRNA:
- XBP1 (PMID 35840659)

Interactions in context:
- [the compound binds to Copper] which results in increased expression of AARS1 mRNA (PMID 24690739)
- [the compound binds to Copper] which results in increased expression of ABCA1 mRNA (PMID 24690739)
- [the compound binds to Copper] which results in increased expression of ABCA3 mRNA (PMID 24690739)
- the compound affects the reaction [ABCB1 protein results in increased hydrolysis of Adenosine Triphosphate] (PMID 14978246)
- the compound inhibits the reaction [8-azidoadenosine 5'-triphosphate binds to ABCB1 protein] (PMID 14978246)
- the compound inhibits the reaction [azidopine binds to ABCB1 protein] (PMID 14978246)
- the compound inhibits the reaction [azidoprazosin binds to ABCB1 protein] (PMID 14978246)
- the compound inhibits the reaction [ABCB11 protein results in increased transport of Taurocholic Acid] (PMID 24014644)
- the compound affects the reaction [ABCC1 protein results in increased hydrolysis of Adenosine Triphosphate] (PMID 14978246)
- the compound inhibits the reaction [8-azidoadenosine 5'-triphosphate binds to ABCC1 protein] (PMID 14978246)
- the compound inhibits the reaction [8-azidoadenosine 5'-triphosphate binds to ABCC4 protein] (PMID 14978246)
- the compound inhibits the reaction [ABCC4 protein results in increased hydrolysis of Adenosine Triphosphate] (PMID 14978246)
- [the compound binds to Copper] which results in increased expression of ABCG1 mRNA (PMID 24690739)
- [the compound binds to Copper] which results in increased expression of ACAD11 mRNA (PMID 24690739)
- [the compound binds to Copper] which results in increased expression of ACSS2 mRNA (PMID 24690739)
- [the compound binds to Copper] which results in increased expression of ACTA2 mRNA (PMID 24690739)
- [the compound binds to Copper] which results in increased expression of ADAM9 mRNA (PMID 24690739)
- [the compound binds to Copper] which results in decreased expression of ADAMTS1 mRNA (PMID 24690739)
- [the compound binds to Copper] which results in increased expression of ADARB1 mRNA (PMID 24690739)
- [the compound binds to Copper] which results in increased expression of ADCY3 mRNA (PMID 24690739)
- [the compound binds to Copper] which results in increased expression of ADGRE5 mRNA (PMID 24690739)
- [the compound binds to Copper] which results in decreased expression of ADM mRNA (PMID 24690739)
- [the compound binds to Copper] which results in increased expression of AFAP1 mRNA (PMID 24690739)
- [the compound binds to Copper] which results in decreased expression of AGXT mRNA (PMID 24690739)
- [the compound binds to Copper] which results in decreased expression of AHSA1 mRNA (PMID 24690739)
- the compound inhibits the reaction [ALDH1A1 protein results in decreased susceptibility to maphosphamide] (PMID 8562935)
- ALDH3A1 protein results in increased metabolism of the compound (PMID 18591790)
- [the compound binds to Copper] which results in decreased expression of ANGPTL4 mRNA (PMID 24690739)
- [the compound binds to Copper] which results in increased expression of ANO6 mRNA (PMID 24690739)
- [the compound binds to Copper] which results in increased expression of APBB3 mRNA (PMID 24690739)
- [the compound binds to Copper] which results in increased expression of APCDD1L mRNA (PMID 24690739)
- [the compound binds to Copper] which results in increased expression of APP mRNA (PMID 24690739)
- [the compound co-treated with cupric chloride] results in decreased expression of AR protein (PMID 19789329)
- the compound inhibits the reaction [[6-fluorotestosterone co-treated with Norgestrel] binds to and results in increased activity of AR protein] (PMID 33049310)
- [the compound binds to Copper] which results in decreased expression of ARC mRNA (PMID 24690739)
- [the compound binds to Copper] which results in decreased expression of ASGR1 mRNA (PMID 24690739)
- [the compound binds to Copper] which results in increased expression of ASMTL mRNA (PMID 24690739)
- [the compound binds to Copper] which results in increased expression of ASNS mRNA (PMID 24690739)
- Copper promotes the reaction [the compound results in decreased activity of ATF1 protein] (PMID 15367699)
- [the compound co-treated with Copper] results in decreased activity of ATF1 protein (PMID 15367699)
- Copper promotes the reaction [the compound results in decreased activity of ATF2 protein] (PMID 15367699)
- [the compound co-treated with Copper] results in decreased activity of ATF2 protein (PMID 15367699)
- [the compound binds to Copper] which results in decreased expression of ATF3 mRNA (PMID 24690739)
- MTF1 protein affects the reaction [the compound results in increased expression of ATF3 mRNA] (PMID 32661532)
- [the compound binds to Copper] which results in decreased expression of ATG101 mRNA (PMID 24690739)
- [the compound binds to Copper] which results in decreased expression of ATP5MK mRNA (PMID 24690739)
- [the compound binds to Copper] which results in decreased expression of ATP6V0D1 mRNA (PMID 24690739)
- [the compound binds to Copper] which results in decreased expression of ATP6V1G1 mRNA (PMID 24690739)
- [the compound binds to Copper] which results in decreased expression of ATXN1L mRNA (PMID 24690739)
- ATXN3 protein alternative form results in increased susceptibility to the compound (PMID 31378764)
- [the compound binds to Copper] which results in decreased expression of AXUD1 mRNA (PMID 24690739)
- [the compound binds to Copper] which results in decreased expression of BAG3 mRNA (PMID 24690739)
- [Arsenic Trioxide co-treated with Ascorbic Acid co-treated with the compound] results in decreased expression of BAK1 protein (PMID 24126434)
- [Arsenic Trioxide co-treated with Ascorbic Acid co-treated with the compound] results in increased expression of BAX protein (PMID 24126434)
- [Copper co-treated with the compound] results in increased expression of BAX protein (PMID 23033007)
- [the compound binds to Copper] which results in increased expression of BBS2 mRNA (PMID 24690739)
- [the compound binds to Copper] which results in decreased expression of BCCIP mRNA (PMID 24690739)
- [Arsenic Trioxide co-treated with Ascorbic Acid co-treated with the compound] results in decreased expression of BCL2 protein (PMID 24126434)
- [Copper co-treated with the compound] results in decreased expression of BCL2 protein (PMID 23033007)
- [the compound co-treated with cupric chloride] results in decreased expression of BCL2 protein (PMID 21911303)
- [the compound binds to Copper] which results in increased expression of BDNF mRNA (PMID 24690739)
- [the compound binds to Copper] which results in decreased expression of BRF2 mRNA (PMID 24690739)
- [the compound binds to Copper] which results in decreased expression of BTK mRNA (PMID 24690739)
- [the compound binds to Copper] which results in increased expression of BTN3A2 mRNA (PMID 24690739)
- [the compound binds to Copper] which results in decreased expression of C11ORF96 mRNA (PMID 24690739)
- [the compound binds to Copper] which results in increased expression of C1R mRNA (PMID 24690739)
- [the compound binds to Copper] which results in increased expression of C1S mRNA (PMID 24690739)
- [the compound binds to Copper] which results in decreased expression of C2ORF42 mRNA (PMID 24690739)
- [the compound binds to Copper] which results in decreased expression of C2ORF49 mRNA (PMID 24690739)
- [the compound binds to Copper] which results in decreased expression of C3ORF52 mRNA (PMID 24690739)
- [the compound binds to Copper] which results in decreased expression of CA2 mRNA (PMID 24690739)
- [the compound binds to Copper] which results in decreased expression of CA7 mRNA (PMID 24690739)
- [the compound binds to Copper] which results in decreased expression of CACYBP mRNA (PMID 24690739)
- [the compound binds to Copper] which results in decreased expression of CALCB mRNA (PMID 24690739)
- [the compound binds to Copper] which results in increased expression of CALD1 mRNA (PMID 24690739)
- [the compound binds to Copper] which results in increased activity of CASP3 protein (PMID 24690739)
- the compound promotes the reaction [Carmustine results in increased cleavage of CASP3 protein] (PMID 24193513)
- [the compound binds to Copper] which results in increased activity of CASP9 protein (PMID 24690739)
- Zinc Sulfate inhibits the reaction [the compound results in decreased expression of CAT mRNA] (PMID 32712770)
- [the compound binds to Copper] which results in increased expression of CCAR1 protein (PMID 24690739)
- [the compound binds to Copper] which results in decreased expression of CCDC59 mRNA (PMID 24690739)
- [the compound binds to Copper] which results in increased expression of CCDC92 mRNA (PMID 24690739)
- [the compound binds to Copper] which results in decreased expression of CCK mRNA (PMID 24690739)
- [the compound binds to Copper] which results in increased expression of CCL2 mRNA (PMID 24690739)
- the compound inhibits the reaction [Lipopolysaccharides results in increased secretion of CCL2 protein] (PMID 32712770)
- [Zinc Sulfate co-treated with the compound] inhibits the reaction [Lipopolysaccharides results in increased secretion of CCL2 protein] (PMID 32712770)
- [the compound binds to Copper] which results in decreased expression of CCL26 mRNA (PMID 24690739)
- [the compound binds to Copper] which results in increased expression of CCL5 mRNA (PMID 24690739)
- [the compound co-treated with Copper] results in decreased expression of CCNA2 protein (PMID 15367699)
- [the compound binds to Copper] which results in decreased expression of CCNK mRNA (PMID 24690739)
- [the compound binds to Copper] which results in increased expression of CCPG1 mRNA (PMID 24690739)
- [Zinc Sulfate co-treated with the compound] results in decreased expression of CD163 mRNA (PMID 32712770)
- [Zinc Sulfate co-treated with the compound] results in decreased expression of CD36 mRNA (PMID 32712770)
- [the compound binds to Copper] which results in increased expression of CD46 mRNA (PMID 24690739)
- [the compound binds to Copper] which results in increased expression of CD47 mRNA (PMID 24690739)
- [the compound binds to Copper] which results in increased expression of CD9 mRNA (PMID 24690739)
- [the compound binds to Copper] which results in increased expression of CDC42EP5 mRNA (PMID 24690739)
- [the compound binds to Copper] which results in increased expression of CDH11 mRNA (PMID 24690739)
- [the compound binds to Copper] which results in increased expression of CDH2 mRNA (PMID 24690739)
- [the compound binds to Copper] which results in decreased expression of CDK5R1 mRNA (PMID 24690739)
- [the compound binds to Copper] which results in increased expression of CDK5RAP3 mRNA (PMID 24690739)
- [the compound binds to Copper] which results in increased expression of CDKN1B protein (PMID 24690739)
- [the compound binds to Copper] which results in decreased expression of CDKN1C mRNA (PMID 24690739)
- [the compound binds to Copper] which results in decreased expression of CDKN2AIP mRNA (PMID 24690739)
- [the compound binds to Copper] which results in increased expression of CEMIP mRNA (PMID 24690739)
- [the compound binds to Copper] which results in decreased expression of CENPW mRNA (PMID 24690739)
- [the compound binds to Copper] which results in decreased expression of CFAP53 mRNA (PMID 24690739)
- [the compound binds to Copper] which results in increased expression of CFB mRNA (PMID 24690739)
- [the compound binds to Copper] which results in decreased expression of CHGA mRNA (PMID 24690739)
- [the compound binds to Copper] which results in decreased expression of CHMP1B mRNA (PMID 24690739)
- [the compound binds to Copper] which results in decreased expression of CHORDC1 mRNA (PMID 24690739)
- [the compound binds to Copper] which results in decreased expression of CIDECP1 mRNA (PMID 24690739)
- [the compound binds to Copper] which results in decreased expression of CILP mRNA (PMID 24690739)
- [the compound binds to Copper] which results in increased expression of CIRBP mRNA (PMID 24690739)
- [the compound binds to Copper] which results in increased expression of CKAP4 mRNA (PMID 24690739)
- [the compound binds to Copper] which results in increased expression of CLDN1 mRNA (PMID 24690739)
- the compound inhibits the reaction [Dimethylnitrosamine results in increased expression of CLDN1 protein] (PMID 39395750)
- the compound inhibits the reaction [Dimethylnitrosamine results in increased activity of CLDN2 protein] (PMID 39395750)
- the compound inhibits the reaction [Dimethylnitrosamine results in increased expression of CLDN6 protein] (PMID 39395750)
- [the compound binds to Copper] which results in decreased expression of CLP1 mRNA (PMID 24690739)
- [the compound binds to Copper] which results in decreased expression of CLTA mRNA (PMID 24690739)
- [the compound binds to Copper] which results in increased expression of CMKLR2 mRNA (PMID 24690739)
- [the compound binds to Copper] which results in increased expression of CNTNAP1 mRNA (PMID 24690739)
- [the compound binds to Copper] which results in increased expression of COL12A1 mRNA (PMID 24690739)
- [the compound binds to Copper] which results in increased expression of COL1A2 mRNA (PMID 24690739)
- [the compound binds to Copper] which results in increased expression of COL3A1 mRNA (PMID 24690739)
- [the compound binds to Copper] which results in increased expression of COL4A1 mRNA (PMID 24690739)
- [the compound binds to Copper] which results in increased expression of COL5A1 mRNA (PMID 24690739)
- [the compound binds to Copper] which results in decreased expression of COMMD9 mRNA (PMID 24690739)
- [the compound binds to Copper] which results in decreased expression of CRABP2 mRNA (PMID 24690739)
- Copper promotes the reaction [the compound results in decreased activity of CREB1 protein] (PMID 15367699)
- [the compound co-treated with Copper] results in decreased activity of CREB1 protein (PMID 15367699)
- [the compound binds to Copper] which results in decreased expression of CRELD2 mRNA (PMID 24690739)
- [the compound binds to Copper] which results in increased expression of CRIM1 mRNA (PMID 24690739)
- [the compound binds to Copper] which results in decreased expression of CRIPT mRNA (PMID 24690739)
- [the compound binds to Copper] which results in decreased expression of CRISPLD2 mRNA (PMID 24690739)
- [the compound binds to Copper] which results in increased expression of CROP mRNA (PMID 24690739)
- [the compound binds to Copper] which results in decreased expression of CRYAB mRNA (PMID 24690739)
- [the compound binds to Copper] which results in decreased expression of CSE1L mRNA (PMID 24690739)
- [the compound binds to Copper] which results in increased expression of CSNK1E mRNA (PMID 24690739)
- [the compound binds to Copper] which results in decreased expression of CSRP2 mRNA (PMID 24690739)
- [the compound binds to Copper] which results in decreased expression of CST6 mRNA (PMID 24690739)
- [the compound binds to Copper] which results in decreased expression of CT45A3 mRNA (PMID 24690739)
- [the compound binds to Copper] which results in decreased expression of CWC25 mRNA (PMID 24690739)
- the compound inhibits the reaction [Dimethylnitrosamine results in increased expression of CXCL8 mRNA] (PMID 39395750)
- [the compound binds to Copper] which results in decreased expression of CXCR4 mRNA (PMID 24690739)
- the compound inhibits the reaction [CYP2E1 protein results in increased chemical synthesis of 6-hydroxychlorzoxazone] (PMID 21915887)
- the compound inhibits the reaction [CYP2E1 protein results in increased metabolism of Chlorzoxazone] (PMID 21915887)
- the compound inhibits the reaction [[CYP2E1 protein results in increased metabolism of Chlorzoxazone] which results in increased chemical synthesis of 6-hydroxychlorzoxazone] (PMID 23669205)
- the compound inhibits the reaction [CYP2E1 protein results in increased oxidation of Halothane] (PMID 10805064)
- the compound inhibits the reaction [Dimethylnitrosamine results in increased expression of CYP2E1 protein] (PMID 39395750)
- [the compound results in decreased activity of CYP2E1 protein] which affects the activity of Styrene (PMID 20470765)
- [the compound binds to Copper] which results in increased expression of CYP2R1 mRNA (PMID 24690739)
- CYP3A4 protein results in increased susceptibility to the compound (PMID 21540358)
- [the compound binds to Copper] which results in increased expression of DAG1 mRNA (PMID 24690739)
- DBH gene SNP affects the susceptibility to the compound (PMID 19462300)
- [the compound binds to Copper] which results in decreased expression of DCAF13 mRNA (PMID 24690739)
- [the compound co-treated with NADP] binds to DCXR protein (PMID 25526675)
- [the compound binds to Copper] which results in decreased expression of DDIT3 mRNA (PMID 24690739)
- [the compound binds to Copper] which results in decreased expression of DDX39A mRNA (PMID 24690739)
- [the compound binds to Copper] which results in increased expression of DDX60 mRNA (PMID 24690739)
- [the compound binds to Copper] which results in decreased expression of DEDD2 mRNA (PMID 24690739)
- [the compound binds to Copper] which results in decreased expression of DEFB103B mRNA (PMID 24690739)
- [the compound binds to Copper] which results in decreased expression of DHDH mRNA (PMID 24690739)
- [the compound binds to Copper] which results in decreased expression of DHRS2 mRNA (PMID 24690739)
- [the compound binds to Copper] which results in increased expression of DHRS3 mRNA (PMID 24690739)
- [the compound binds to Copper] which results in increased expression of DKK3 mRNA (PMID 24690739)
- [the compound binds to Copper] which results in decreased expression of DLL1 mRNA (PMID 24690739)
- [the compound binds to Copper] which results in decreased expression of DNAJA1 mRNA (PMID 24690739)
- [the compound binds to Copper] which results in decreased expression of DNAJA4 mRNA (PMID 24690739)
- [the compound binds to Copper] which results in decreased expression of DNAJB1 mRNA (PMID 24690739)
- [the compound binds to Copper] which results in decreased expression of DNAJB6 mRNA (PMID 24690739)
- [the compound binds to Copper] which results in decreased expression of DNAJC3 mRNA (PMID 24690739)
- [the compound binds to Copper] which results in decreased expression of DPH3 mRNA (PMID 24690739)
- [the compound binds to Copper] which results in increased expression of DRAM1 mRNA (PMID 24690739)
- [the compound binds to Copper] which results in increased expression of DSE mRNA (PMID 24690739)
- [the compound binds to Copper] which results in decreased expression of DUSP2 mRNA (PMID 24690739)
- [the compound binds to Copper] which results in decreased expression of DUSP5 mRNA (PMID 24690739)
- [the compound binds to Copper] which results in decreased expression of DYNLL2 mRNA (PMID 24690739)
- [the compound binds to Copper] which results in decreased expression of EAF1 mRNA (PMID 24690739)
- [the compound binds to Copper] which results in increased expression of EDIL3 mRNA (PMID 24690739)
- [the compound binds to Copper] which results in decreased expression of EED mRNA (PMID 24690739)
- [the compound binds to Copper] which results in increased expression of EFEMP1 mRNA (PMID 24690739)
- [the compound binds to Copper] which results in decreased expression of EGR1 mRNA (PMID 24690739)
- [the compound binds to Copper] which results in decreased expression of EIF4A3 mRNA (PMID 24690739)
- [the compound binds to Copper] which results in decreased expression of ELL2 mRNA (PMID 24690739)
- [the compound binds to Copper] which results in decreased expression of ELOF1 mRNA (PMID 24690739)
- the compound binds to and results in decreased activity of ESR1 protein (PMID 33049310)
- [the compound binds to Copper] which results in increased expression of ETS1 mRNA (PMID 24690739)
- [the compound binds to Copper] which results in decreased expression of F12 mRNA (PMID 24690739)
- [the compound binds to Copper] which results in decreased expression of FAM210A mRNA (PMID 24690739)
- [the compound binds to Copper] which results in increased expression of FAM234A mRNA (PMID 24690739)
- [the compound binds to Copper] which results in decreased expression of FAM32A mRNA (PMID 24690739)
- [the compound binds to Copper] which results in decreased expression of FKBP1A mRNA (PMID 24690739)
- [the compound binds to Copper] which results in decreased expression of FLCN mRNA (PMID 24690739)
- [the compound binds to Copper] which results in decreased expression of FNDC11 mRNA (PMID 24690739)
- [the compound binds to Copper] which results in decreased expression of FOS mRNA (PMID 24690739)
- [the compound binds to Copper] which results in decreased expression of FOSB mRNA (PMID 24690739)
- [the compound binds to Copper] which results in decreased expression of FOXA3 mRNA (PMID 24690739)
- [the compound binds to Copper] which results in decreased expression of FOXJ1 mRNA (PMID 24690739)
- [the compound binds to Copper] which results in decreased expression of FRG1 mRNA (PMID 24690739)
- [the compound binds to Copper] which results in increased expression of FSTL1 mRNA (PMID 24690739)
- [the compound binds to Copper] which results in decreased expression of FTCD mRNA (PMID 24690739)
- [the compound binds to Copper] which results in decreased expression of FTH1P20 mRNA (PMID 24690739)
- [the compound binds to Copper] which results in decreased expression of GADD45B mRNA (PMID 24690739)
- [the compound binds to Copper] which results in increased expression of GALNT10 mRNA (PMID 24690739)
- [the compound binds to Copper] which results in increased expression of GAS6 mRNA (PMID 24690739)
- [the compound binds to Copper] which results in decreased expression of GATA2 mRNA (PMID 24690739)
- [the compound binds to Copper] which results in increased expression of GBP4 mRNA (PMID 24690739)
- [the compound binds to Copper] which results in decreased expression of GCC1 mRNA (PMID 24690739)

Compound: Disulfiram (MeSH D004221)
